Organism: Pseudarthrobacter chlorophenolicus (strain ATCC 700700 / DSM 12829 / CIP 107037 / JCM 12360 / KCTC 9906 / NCIMB 13794 / A6) (Arthrobacter chlorophenolicus)

Sub-pathway: 1-deoxy-D-xylulose 5-phosphate from D-glyceraldehyde 3-phosphate and pyruvate
Step 1 of 1: 1-deoxy-D-xylulose-5-phosphate synthase, gene dxs (Achl_1638), UniProt B8HH36, EC 2.2.1.7
  D-glyceraldehyde 3-phosphate + pyruvate + H(+) = 1-deoxy-D-xylulose 5-phosphate + CO2 [RHEA:12605]
  Cofactors: Mg(2+), thiamine diphosphate
  Evidence for the pathway: by sequence model

Pathway: 1-deoxy-D-xylulose 5-phosphate biosynthesis (metabolic intermediate biosynthesis) in Pseudarthrobacter chlorophenolicus (strain ATCC 700700 / DSM 12829 / CIP 107037 / JCM 12360 / KCTC 9906 / NCIMB 13794 / A6) (Arthrobacter chlorophenolicus).
